γ-coniciene and coniine biosynthesis

8 reactions in ModelSEED biochemistry, ordered through shared intermediates.

1. 5-hydroxy-gamma-coniceine reductase (rxn41019): Acceptor + pseudo-conhydrine <=> H+ + Donor-H2 + 5-hydroxy-gamma-coniceine. EC 1.5.5.-
2. L-alanine:5-ketooctanal aminotransferase (rxn44473): L-Alanine + 5-ketooctanal <=> Pyruvate + 5-aminooctanal. dG'0 -0.3 +/- 0.5 kcal/mol (eQuilibrator)
3. RXN-8981.c (rxn25280): 5-aminooctanal => H2O + H+ + gamma-Coniceine
4. R08510 (rxn12153): NADPH + 2 H+ + gamma-Coniceine <=> NADP + Coniine. EC 1.5.1.-
5. RXN-8983.c (rxn25281): S-Adenosyl-L-methionine + Coniine <=> S-Adenosyl-homocysteine + H+ + (+)-N-Methylconiine
6. conhydrinone reductase (rxn47289): Acceptor + (+)-conhydrine <=> Donor-H2 + conhydrinone
7. gamma-coniceine hydroxylase (rxn44653): O2 + gamma-Coniceine + Donor-H2 <=> H2O + Acceptor + conhydrinone
8. pseudo-conhydrine hydroxylase (rxn46821): O2 + gamma-Coniceine + Donor-H2 <=> H2O + H+ + Acceptor + 5-hydroxy-gamma-coniceine

Classes: Alkaloid Biosynthesis; Nitrogen-Containing Secondary Compound Biosynthesis; Secondary Metabolite Biosynthesis